Actions of metformin in eukaryotic cells
How treatments with endocrine and metabolic drugs influence pituitary cell function. Giovanni Tulipano. Endocr Connect. 2020 Feb;9(2):R14-R27. PMC6993271, F1

Actions of metformin in eukaryotic cells. Metformin needs to be transported into cells by transporters for cationic compound like organic cation transporters (OCTs). Then, according to reports, metformin has the potential to affect cell metabolism and cell signalling (, ). In fact, multiple activities have been described in normal and tumor cells. Metformin can induce energetic stress by inhibiting complex I () and mitochondrial glycerophosphate dehydrogenase (mGPDH) (, ). Metformin-mediated inhibition of mitochondrial respiration leads to oxidative stress which in turn can enhance the activity of the transcription factor ATF3, as observed in rat pituitary tumor cells (). At the same time, the decrease of ATP levels can lead to the activation of AMP-activated protein kinase signalling (AMPK). AMPK activation is believed to mediate some stimulatory or inhibitory effects of metformin on different signalling pathways downstream of cell-surface receptors which, in turn, regulate cell growth and differentiation, programmed cell death, protein synthesis in normal- and tumor cells (, , ), including pituitary tumor cells (). In skeletal muscle cells, metformin can activate AMPK through the inhibition of AMP deaminase, in the absence of significant changes in ATP levels (). AMPK-independent effects of metformin on cell signalling have been also shown. The underlying mechanisms of action have not been fully described. In pituitary tumor cells, metformin inhibited STAT3 signalling (). In normal primate pituitary cells, the effects of metformin on pituitary hormone secretion were found to be dependent on PI3K-mTOR pathway activation. Morover, the drug was able to increase the expression of G-protein-coupled receptors (GPCRs) (i.e. somatostatin receptors) and tyrosine-kinase receptors (TRKs) (i.e. insulin and IGF-1 receptors) in the same cells (). See related text paragraph for details.

Text mining of the figure suggests these Homo sapiens genes: STAT3, ATF3, MTOR
Text mining of the figure suggests these Mus musculus genes: Stat3, Atf3, Mtor
